A compound

Properties
  Sequence: Trp Leu Glu Glu Glu Glu Glu Ala Tyr Gly Trp Met Asp Phe
  Type: Peptide
  Organism: Homo sapiens

Classification
  Compounds with biological roles > Hormones and transmitters > Peptide hormones > Gastrin
  Bioactive peptides > Non-endocrine glands secretion peptides > Gut peptide

This compound is Gastrin-14.
KEGG compound C18186
Also called: Minigastrin

Cross-references
  CAS: 60748-07-4
  PubChem: 96024402
  ChEBI: 75451
